MNXR170472: reaction in the MetaNetX namespace

Reaction: (4Z,7Z,10Z,13Z,16Z,19Z)-docosahexaenoyl-CoA (MNXM1104405) + 1-hexadecanoyl-sn-glycero-3-phosphate (MNXM732965) = 1-hexadecanoyl-2-(4Z,7Z,10Z,13Z,16Z,19Z-docosahexaenoyl)-sn-glycero-3-phosphate (MNXM66494) + CoA (MNXM727276)
Mass and charge balanced.
Compounds:
- (4Z,7Z,10Z,13Z,16Z,19Z)-docosahexaenoyl-CoA (MNXM1104405; chebi:74298), C43H62N7O17P3S, charge -4, SMILES CC/C=C\C/C=C\C/C=C\C/C=C\C/C=C\C/C=C\CCC(=O)SCCNC(=O)CCNC(=O)[C@H](O)C(C)(C)COP(=O)([O-])OP(=O)([O-])OC[C@H]1O[C@@H](N2C=NC3=C2N=CN=C3N)[C@H](O)[C@@H]1OP(=O)([O-])[O-]
- 1-hexadecanoyl-sn-glycero-3-phosphate (MNXM732965; chebi:57518), C19H37O7P, charge -2, SMILES CCCCCCCCCCCCCCCC(=O)OC[C@@H](O)COP(=O)([O-])[O-]
- 1-hexadecanoyl-2-(4Z,7Z,10Z,13Z,16Z,19Z-docosahexaenoyl)-sn-glycero-3-phosphate (MNXM66494; chebi:82928), C41H67O8P, charge -2, SMILES CC/C=C\C/C=C\C/C=C\C/C=C\C/C=C\C/C=C\CCC(=O)O[C@H](COC(=O)CCCCCCCCCCCCCCC)COP(=O)([O-])[O-]
- CoA (MNXM727276; chebi:57287), C21H32N7O16P3S, charge -4, SMILES CC(C)(COP(=O)([O-])OP(=O)([O-])OC[C@H]1O[C@@H](N2C=NC3=C2N=CN=C3N)[C@H](O)[C@@H]1OP(=O)([O-])[O-])[C@@H](O)C(=O)NCCC(=O)NCCS

The same reaction in each source database:
- Rhea 55300: (4Z,7Z,10Z,13Z,16Z,19Z)-docosahexaenoyl-CoA + 1-hexadecanoyl-sn-glycero-3-phosphate = 1-hexadecanoyl-2-(4Z,7Z,10Z,13Z,16Z,19Z-docosahexaenoyl)-sn-glycero-3-phosphate + CoA
